CEMP1 (Homo sapiens): relations recorded in Comparative Toxicogenomics Database

CEMP1 is affected by Lactic Acid [PMID 30851411]; acrolein [PMID 32699268]; aflatoxin M1 [PMID 30928695]; alpha-pinene [PMID 32699268]; benzo[a]pyrene [PMID 27901495]; bisphenol A [PMID 31601247, 37244401]; cisplatin [PMID 27392435]; leflunomide [PMID 28988120]; ozone [PMID 32699268]; sodium arsenite [PMID 34032870]; sunitinib [PMID 31533062]; urethane [PMID 28818685]; valproic acid [PMID 29154799]; volatile organic compound [PMID 32699268].